Data on one enzyme class from the literature (BRENDA)
Reaction: glycerone phosphate + acetyl-CoA = 3-hydroxy-5-phosphonooxypentane-2,4-dione + coenzyme A

Diaz, Z.; Xavier, K.B.; Miller, S.T. The crystal structure of the Escherichia coli autoinducer-2 processing protein LsrF (2009), PLoS One, 4, e6820.
Organisms: Escherichia coli
Subunits: decamer (each monomer having an (alphabeta)8-barrel fold, crystalligraphic data)
Crystal structure: hanging drop method with a well solution of 22% PEG 400, 200 mM MgCl2, 100 mM Tris pH 8.0
Cloning: expression in Escherichia coli strain BL21

Marques, J.C.; Oh, I.K.; Ly, D.C.; Lamosa, P.; Ventura, M.R.; Miller, S.T.; Xavier, K.B. LsrF, a coenzyme A-dependent thiolase, catalyzes the terminal step in processing the quorum sensing signal autoinducer-2 (2014), Proc. Natl. Acad. Sci. USA, 111, 14235-14240.
Organisms: Escherichia coli
Natural substrates and products: 3-hydroxy-5-phosphonooxypentane-2,4-dione + coenzyme A -> glycerone phosphate + acetyl-CoA (the enzyme participates in a degradation pathway of the bacterial quorum-sensing autoinducer molecule AI-2 i.e. (S)-4,5-dihydroxypentane-2,3-dione)
Substrates and products: 3-hydroxy-5-phosphonooxypentane-2,4-dione + coenzyme A -> glycerone phosphate + acetyl-CoA
Function: metabolism (the enzyme participates in a degradation pathway of the bacterial quorum-sensing autoinducer molecule AI-2)
Variants: K203A (inactive mutant enzyme)
Crystal structure: crystals of the catalytically inactive mutant enzyme K203A

Enzyme: EC 2.3.1.245: 3-hydroxy-5-phosphonooxypentane-2,4-dione thiolase.
Class: Transferases > Acyltransferases > Transferring groups other than aminoacyl groups
Synonyms: lsrF
MetaCyc pathways: autoinducer AI-2 degradation
Diaz 2009, Protein: lsrF (P76143)
Diaz 2009, Names used: lsrF
Marques 2014, Protein: lsrF (P76143)